Candidate Homo sapiens genes, from OCR of the figure and alias matching: ABCA1, JAK2, MAK, AKT2, AKT3, AKT1

Caption: Proposed pathways of ABCA1 involvement in cancer. Downregulation of ABCA1 promotes cell growth and proliferation. a: ABCA1 downregulation avoids raft domain disruption and Akt pathway activation; b: ABCA1 downregulation causes cholesterol accumulation in the mitochondrial membrane inhibiting cytochrome c release and apoptosome formation; and c: ABCA1 downregulation activates the IL3-receptor, activating Janus kinase 2 (JAK2) and mitogen-activated protein kinase (MAPK) pathways. Upregulation of ABCA1 stabilizes caveolin-1 promoting epithelial-mesenchymal transition, and thus cell migration an invasion.
Paper: The Role of the ATP-Binding Cassette A1 (ABCA1) in Human Disease. Leonor Jacobo-Albavera, et al. Int J Mol Sci. 2021 Feb;22(4):1593. PMC7915494, Figure 3
Pathway figure: Proposed pathways of ABCA1 involvement in cancer
